Leptin-a mediates transcription of genes that participate in central endocrine and phosphatidylinositol signaling pathways in 72-hour embryonic zebrafish (Danio rerio)
Leptin-a mediates transcription of genes that participate in central endocrine and phosphatidylinositol signaling pathways in 72-hour embryonic zebrafish (Danio rerio). Matthew Tuttle, et al. PeerJ. 2019;7:e6848. PMC6501765, Figure 3

Kyoto Encyclopedia of Genes and Genomes (KEGG) pathway enrichment (P < 0.05) representing phosphatidylinositol signaling from lepa rescue compared to control microarrays. Color scale reflects log2 fold change for differentially expressed genes.

Automatic matches of the figure's words to Homo sapiens gene names (unchecked): SYNJ1, IPPK, CDIPT
